MNXR187698: reaction in the MetaNetX namespace

Reaction: 7-aminomethyl-7-carbaguanine (MNXM1104395) + a guanine1207 in 16S rRNA (MNXM14033) = a 7-aminomethyl-7-deazaguanosine34 in tRNA (MNXM13191) + guanine (MNXM733114)
Mass and charge balanced.
Compounds:
- 7-aminomethyl-7-carbaguanine (MNXM1104395; chebi:58703), C7H10N5O, charge 1, SMILES NC1=NC2=C(C(=O)N1)C(C[NH3+])=CN2
- a guanine1207 in 16S rRNA (MNXM14033; metacycM:16S-rRNA-guanine-1207), C10H11N5O11P2*2, charge -2, SMILES [*]OP(=O)([O-])OC[C@H]1O[C@@H](N2C=NC3=C2N=C(N)NC3=O)[C@H](O)[C@@H]1OP(=O)([O-])O[*]
- a 7-aminomethyl-7-deazaguanosine34 in tRNA (MNXM13191; metacycM:tRNA-with-7-aminomethyl-7-deazaguanine), C12H16N5O11P2*2, charge -1, SMILES [*]OP(=O)([O-])OC[C@H]1O[C@@H](N2C=C(C[NH3+])C3=C2N=C(N)NC3=O)[C@H](O)[C@@H]1OP(=O)([O-])O[*]
- guanine (MNXM733114; chebi:16235), C5H5N5O, charge 0, SMILES NC1=NC2=C(N=CN2)C(=O)N1

The same reaction in each source database:
- ModelSEED rxn47896: 7-Aminomethyl-7-carbaguanine + 16S-rRNA-guanine-1207 = Guanine + tRNA-with-7-aminomethyl-7-deazaguanine
